Pathway figure: Osmolyte synthesis pathway
Paper: CASCADE_SCAN: mining signal transduction network from high-throughput data based on steepest descent method. Kai Wang, et al. BMC Bioinformatics. 2011;12:164-164. PMC3120702, F5
Automatic matches of the figure's words to Homo sapiens gene names (unchecked): BUB1B, STK24, PTCH1, CCDC6, SRF

Caption: Osmolyte synthesis pathway. (A) The osmolyte synthesis pathway obtained from the KEGG database. The darker nodes indicate nodes in the KEGG osmolyte synthesis pathway but not detected by CASCADE_SCAN. (B) The CASCADE_SCAN output for the osmolyte synthesis pathway (83% recall and 67% precision). The darker nodes indicate nodes detected by CASCADE_SCAN but not in the KEGG osmolyte synthesis pathway. (PPI score threshold: 0.800, credible PPI score threshold: 0.980, DFS path length: 5, network size threshold: 30, seed proteins: MSN2, PBS2 and SLN1).
